Scrib (scribbled planar cell polarity)
Mus musculus, PhosphoSitePlus regulatory sites

Protein type: Cell adhesion; Motility/polarity/chemotaxis
UniProt: Q80U72

Modified sites with a known effect (1):
- S1601 phosphorylation: RPVYDIQsPDFVEEL | function: molecular association, regulation; intracellular localization | process: cell adhesion, altered | protein binding: CDH1 (disrupted) | note: interaction with E-cadherin-catenin complex | PMID 21146521
